Category: CARDIOMYOPATHY, INFANTILE HYPERTROPHIC
Organism: Homo sapiens
Source: DisGeNet, disease

Members (2):
MT-ATP6, MT-ATP8